Iron-sulfur cluster biosynthesis in Taeniopygia guttata (Zebra finch) (Poephila guttata)

Class: Cofactor biosynthesis

Member: LYR motif-containing protein 4, gene LYRM4, UniProt B5FZA8
  Location: Mitochondrion. Nucleus
  Function: Required for nuclear and mitochondrial iron-sulfur protein biosynthesis.
